Candidate Homo sapiens genes, from OCR of the figure and alias matching: FRS2, GRB2, FGFRL1

Caption: FGFR pathway.FGFRs dimerize upon ligand building and trigger a downstream cascade of signaling pathways. Mutation, translocation, gene amplification, and also an increase in circulating FGF ligands, can active FGFR receptors. Downstream signaling can trigger the PI3K/Akt pathway, the MAPK pathway, phosphorylation of the STAT, resulting in DNA transcription.FGF, fibroblast growth factor; FGFR, fibroblast growth factor receptor; MAPK, mitogen activated protein kinase; PI3K/Akt, phosphoinositide-3-kinase; STAT, signal transducer and activator of transcription.
Paper: Targeted therapies for advanced bladder cancer: new strategies with FGFR inhibitors. Chiara Casadei, et al. Ther Adv Med Oncol. 2019;11:1758835919890285. PMC6878604, F1
Pathway figure: FGFR pathway.FGFRs dimerize upon ligand building and trigger a downstream cascade of signaling pathways
